Reaction catalysed:
- acetylacetone + O2 = methylglyoxal + acetate + H(+)
Rhea reactions: acetylacetone + O2 = methylglyoxal + acetate + H(+) (RHEA:12877)
Cofactors recorded on its proteins: Fe cation (1)
Pathways recorded on its proteins:
- Xenobiotic degradation; acetylacetone degradation (1)

Swiss-Prot proteins (1 in 1 organisms):
- Acinetobacter johnsonii: dke1 (Q8GNT2)

This is EC 1.13.11.50, acetylacetone-cleaving enzyme.
Other names: acetylacetone dioxygenase; diketone cleaving dioxygenase; diketone cleaving enzyme
Class: Oxidoreductases (EC 1.-.-.-) > Acting on single donors with incorporation of molecular oxygen (oxygenases). The oxygen incorporated need not be derived from O2 (EC 1.13.-.-) > With incorporation of two atoms of oxygen (EC 1.13.11.-)
Comments:
- Forms the first step in the acetylacetone degradation pathway of Acinetobacter johnsonii.
- While acetylacetone is by far the best substrate, heptane-3,5-dione, octane-2,4-dione, 2-acetylcyclohexanone and ethyl acetoacetate can also act as substrates.
